MNXR122402: sesquisabinene synthase

Reaction: diphosphate (MNXM11) + sesquisabinene (MNXM21734) = (2E,6E)-farnesyl diphosphate (MNXM1363833)
Mass and charge balanced.
Compounds:
- diphosphate (MNXM11; chebi:33019), HO7P2, charge -3, SMILES [H]OP(=O)([O-])OP(=O)([O-])[O-]
- sesquisabinene (MNXM21734; metacycM:Sesquisabinene), C15H24, charge 0, SMILES C=C1CCC2(C(C)CCC=C(C)C)CC12
- (2E,6E)-farnesyl diphosphate (MNXM1363833; chebi:175763), C15H25O7P2, charge -3, SMILES CC(C)=CCC/C(C)=C/CC/C(C)=C/COP(=O)([O-])OP(=O)([O-])[O-]
EC numbers: 4.2.3; 4.2.3.-

The same reaction in each source database:
- MetaCyc RXN-8622: (2E,6E)-farnesyl diphosphate => sesquisabinene + diphosphate
- ModelSEED rxn25040 (sesquisabinene synthase; RXN-8622.c): Farnesyldiphosphate = PPi + H+ + Sesquisabinene
